# acyl-CoA:malonyl-CoA C-acyltransferase (dihydromonacolin L-[acp]-forming)
KEGG reaction R07251

Equation:
9 Malonyl-CoA + 11 NADPH + 10 H+ + S-Adenosyl-L-methionine + Acyl-carrier protein <=> Dihydromonacolin L-[acyl-carrier protein] + 9 CoA + 9 CO2 + 11 NADP+ + S-Adenosyl-L-homocysteine + 6 H2O

Compounds:
* H2O (C00001, H2O)
* NADPH (C00005, C21H30N7O17P3)
* NADP+ (C00006, C21H29N7O17P3)
* CoA (C00010, C21H36N7O16P3S)
* CO2 (C00011, CO2)
* S-Adenosyl-L-methionine (C00019, C15H22N6O5S)
* S-Adenosyl-L-homocysteine (C00021, C14H20N6O5S)
* H+ (C00080, H)
* Malonyl-CoA (C00083, C24H38N7O19P3S)
* Acyl-carrier protein (C00229, HSR)
* Dihydromonacolin L-[acyl-carrier protein] (C21108, C19H31O3SR)

Substrate-product pairs:
* S-Adenosyl-L-methionine / S-Adenosyl-L-homocysteine (RC00003)
* CoA / Malonyl-CoA (RC00004)
* Acyl-carrier protein / Dihydromonacolin L-[acyl-carrier protein] (RC00039)

Pathways:
* Biosynthesis of various other secondary metabolites (map00997)
* Metabolic pathways (map01100)
* Biosynthesis of secondary metabolites (map01110)

Modules:
* Lovastatin biosynthesis, malonyl-CoA => lovastatin acid (M00893)

Enzymes:
* lovastatin nonaketide synthase (EC 2.3.1.161)

Orthologs:
* lovastatin nonaketide synthase (LOVB, K20981)
* lovastatin enoyl reductase (LOVC, K20982)

Comment:
* multi-step reaction
* Acy-carrier protein is acp domain of LOVB.

Cross-references:
* RHEA: 18568
